MNXR126618: alkaline ceramidase (ceramide-2), endoplasmic reticulum

Reaction: (4R)-hydroxysphinganine (MNXM1104918) + Hexacosanoyl-CoA (MNXM727223) = N-hexacosanoyl-(4R)-hydroxysphinganine (MNXM63797) + CoA (MNXM727276)
Not balanced or not checked.
Compounds:
- (4R)-hydroxysphinganine (MNXM1104918; chebi:64124), C18H40NO3, charge 1, SMILES CCCCCCCCCCCCCC[C@@H](O)[C@@H](O)[C@@H]([NH3+])CO
- Hexacosanoyl-CoA (MNXM727223; seedM:cpd15241)
- N-hexacosanoyl-(4R)-hydroxysphinganine (MNXM63797; chebi:52980), C44H89NO4, charge 0, SMILES CCCCCCCCCCCCCCCCCCCCCCCCCC(=O)N[C@@H](CO)[C@H](O)[C@H](O)CCCCCCCCCCCCCC
- CoA (MNXM727276; chebi:57287), C21H32N7O16P3S, charge -4, SMILES CC(C)(COP(=O)([O-])OP(=O)([O-])OC[C@H]1O[C@@H](N2C=NC3=C2N=CN=C3N)[C@H](O)[C@@H]1OP(=O)([O-])[O-])[C@@H](O)C(=O)NCCC(=O)NCCS

The same reaction in each source database:
- ModelSEED rxn09602 (alkaline ceramidase (ceramide-2), endoplasmic reticulum; CERASE226er; Ceramide-2 synthase (26C); alkaline ceramidase (ceramide-2)): Phytosphingosine + Hexacosanoyl-CoA = CoA + 2 H+ + Ceramide-2 Phytosphingosine:n-C26:0)
- ModelSEED rxn30360 (Ceramide-2 synthase (26C); CERS226; alkaline ceramidase (ceramide-2)): Phytosphingosine + Hexacosanoyl-CoA = CoA + 2 H+ + Ceramide-2 Phytosphingosine:n-C26:0)
